Ortholog: UDP-sugar pyrophosphorylase
KEGG ortholog K12447
Symbol: USP
EC: 2.7.7.64

Reactions catalysed
* UTP + D-Glucose 1-phosphate <=> Diphosphate + UDP-glucose (R00289)
* UTP + alpha-D-Galactose 1-phosphate <=> Diphosphate + UDP-alpha-D-galactose (R00502)
* UTP + D-Glucuronate 1-phosphate <=> Diphosphate + UDP-glucuronate (R01381)
* UTP + alpha-D-Xylose 1-phosphate <=> Diphosphate + UDP-D-xylose (R01471)
* UTP + beta-L-Arabinose 1-phosphate <=> Diphosphate + UDP-L-arabinose (R03077)
* UTP + alpha-D-Aldose 1-phosphate <=> Diphosphate + UDP-sugar (R08845)

Pathways
* Pentose and glucuronate interconversions (map00040)
* Galactose metabolism (map00052)
* Ascorbate and aldarate metabolism (map00053)
* Amino sugar and nucleotide sugar metabolism (map00520)
* O-Antigen nucleotide sugar biosynthesis (map00541)
* Metabolic pathways (map01100)
* Biosynthesis of secondary metabolites (map01110)
* Microbial metabolism in diverse environments (map01120)
* Biosynthesis of nucleotide sugars (map01250)

Modules
* UDP-Glc biosynthesis, Glc => UDP-Glc (M00549)
* UDP-GlcA biosynthesis, myo-inositol => GlcA => UDP-GlcA (M00994)
* UDP-L-Ara biosynthesis, L-Ala => UDP-L-Ala (M00998)

Functional classification
* Enzymes > 2. Transferases > 2.7  Transferring phosphorus-containing groups > 2.7.7  Nucleotidyltransferases > 2.7.7.64  UTP-monosaccharide-1-phosphate uridylyltransferase

Genes in model organisms
* Arabidopsis thaliana (thale cress): USP
* Oryza sativa japonica (Japanese rice): P0596H10.4

Cross-references
* GO: 0051748

References
* Kotake T et al. UDP-sugar pyrophosphorylase with broad substrate specificity toward various monosaccharide 1-phosphates from pea sprouts. J Biol Chem 279:45728-36 (2004) doi:10.1074/jbc.M408716200
